Hereditary elliptocytosis
KEGG disease H00231
Category: Hematologic disease

Hereditary elliptocytosis (EL) is an autosomal dominant hematologic disorder characterized by elliptically shaped erythrocytes and a variable degree of hemolytic anemia caused by fragility of the erythrocyte membrane skeleton due to defects in alpha-spectrin, beta-spectrin, or protein 4.1.

[Genes]
(EL1) EPB41 (erythrocyte membrane protein band 4.1)
(EL2) SPTA1 (spectrin alpha, erythrocytic 1)
(EL3) SPTB (spectrin beta, erythrocytic)

[Classification]
Human diseases in ICD-11 classification > 03 Diseases of the blood or blood-forming organs > Anaemias or other erythrocyte disorders > Haemolytic anaemias > Congenital haemolytic anaemia > 3A10  Hereditary haemolytic anaemia

[Cross-references]
ICD-11: 3A10.2
MeSH: D004612
OMIM: 611804 130600 617948

[References]
An X and Mohandas N. Disorders of red cell membrane. Br J Haematol 141:367-75 (2008) doi:10.1111/j.1365-2141.2008.07091.x
Delaunay J. The molecular basis of hereditary red cell membrane disorders. Blood Rev 21:1-20 (2007) doi:10.1016/j.blre.2006.03.005
Gallagher PG. Hereditary elliptocytosis: spectrin and protein 4.1R. Semin Hematol 41:142-64 (2004) PMID:15071791 [EPB41 SPTA1 SPTB]
